PRSS1: pathway-derived functional interactions
Reactome functional interaction network. Organism: Homo sapiens.

PRSS1 acts on [catalysis] MMP1, MMP10, MMP13, MMP3, MMP7, MMP8, TCN1.